Organism: Buchnera aphidicola subsp. Baizongia pistaciae (strain Bp)

Sub-pathway: (R)-lactate from methylglyoxal
Step 2 of 2: Hydroxyacylglutathione hydrolase, gene gloB (bbp_228), UniProt Q89AN4, EC 3.1.2.6
  an S-(2-hydroxyacyl)glutathione + H2O = a 2-hydroxy carboxylate + glutathione + H(+) [RHEA:21864]
  Cofactors: Zn(2+)
  Evidence for the pathway: by sequence model

Pathway: methylglyoxal degradation (secondary metabolite metabolism) in Buchnera aphidicola subsp. Baizongia pistaciae (strain Bp).
